Teichoic-P-Gro-Glc (cpd28247) in ModelSEED biochemistry

formula C83H137N2O32P4R, charge -4; SMILES *OC[C@H](COP(=O)([O-])OC[C@@H](O)COP(=O)([O-])O[C@H]1[C@H](O)[C@H](NC(C)=O)[C@H](O[C@H]2[C@H](O)[C@@H](NC(C)=O)[C@@H](OP(=O)([O-])OP(=O)([O-])OC/C=C(/C)CC/C=C(/C)CC/C=C(/C)CC/C=C(/C)CC/C=C(/C)CC/C=C(/C)CC/C=C(/C)CC/C=C(/C)CC/C=C(\C)CC/C=C(\C)CCC=C(C)C)O[C@@H]2CO)O[C@@H]1CO)O[C@H]1O[C@H](CO)[C@@H](O)[C@H](O)[C@H]1O

Synonyms: 4-O-{poly[(2R)-2-alpha-D-glucosyl-1-glycerophospho]-(2R)-glycerophospho}-N-acetyl-beta-D-mannosaminyl-(1->4)-N-acetyl-alpha-D-glucosaminyl-diphospho-ditrans,octacis-undecaprenol; [(2-Glc)-Gro-P]n-Gro-P-ManNAc-GlcNAc-PP-undecaprenol

MetaCyc Teichoic-P-Gro-Glc

Formed in:
- Teichoic-P-Gro + UDP-GLUCOSE <=> UDP + H+ + Teichoic-P-Gro-Glc (rxn27284, EC 2.4.1.52)
- H2O [inside] + ATP [inside] + Teichoic-P-Gro-Glc [inside] => ADP [inside] + Phosphate [inside] + H+ [inside] + Teichoic-P-Gro-Glc [outside] (rxn41181, EC 7.5.2.e)
- UDP-glucose + Teichoic-P-Gro <=> UDP + H+ + Teichoic-P-Gro-Glc (rxn43295, EC 2.4.1.52)
Consumed in:
- Peptidoglycans + Teichoic-P-Gro-Glc <=> di-trans,poly-cis-Undecaprenyl phosphate + Teichoic-peptidoglycan (rxn27285, EC 2.7.8.-)
- Teichoic-P-Gro-Glc + 1-Phosphatidyl-2-O-D-Ala-Glycerol <=> D-Alanyl-alanyl-poly(glycerolphosphate) + L-1-PHOSPHATIDYL-GLYCEROL (rxn43493)